Left side:
- (5Z,8Z,11Z)-tetradecatrienoyl-CoA [(5Z,8Z,11Z)-tetradecatrienoyl-CoA(4−)]: CHEBI:233795; formula C35H52N7O17P3S, charge -4; SMILES CC/C=C\C/C=C\C/C=C\CCCC(=O)SCCNC(=O)CCNC(=O)[C@H](O)C(C)(C)COP(=O)([O-])OP(=O)([O-])OC[C@H]1O[C@@H](n2cnc3c(N)ncnc32)[C@H](O)[C@@H]1OP(=O)([O-])[O-]
- O2 [dioxygen]: CHEBI:15379; formula O2, charge 0; SMILES O=O
Right side:
- (2E,5Z,8Z,11Z)-tetradecatetraenoyl-CoA [(2E,5Z,8Z,11Z)-tetradecatetraenoyl-CoA(4−)]: CHEBI:233796; formula C35H50N7O17P3S, charge -4; SMILES CC/C=C\C/C=C\C/C=C\C/C=C/C(=O)SCCNC(=O)CCNC(=O)[C@H](O)C(C)(C)COP(=O)([O-])OP(=O)([O-])OC[C@H]1O[C@@H](n2cnc3c(N)ncnc32)[C@H](O)[C@@H]1OP(=O)([O-])[O-]
- H2O2 [hydrogen peroxide]: CHEBI:16240; formula H2O2, charge 0; SMILES OO
Reaction SMILES (left to right): CC/C=C\C/C=C\C/C=C\CCCC(=O)SCCNC(=O)CCNC(=O)[C@H](O)C(C)(C)COP(=O)([O-])OP(=O)([O-])OC[C@H]1O[C@@H](N2C=NC3=C2N=CN=C3N)[C@H](O)[C@@H]1OP(=O)([O-])[O-].O=O>>CC/C=C\C/C=C\C/C=C\C/C=C/C(=O)SCCNC(=O)CCNC(=O)[C@H](O)C(C)(C)COP(=O)([O-])OP(=O)([O-])OC[C@H]1O[C@@H](N2C=NC3=C2N=CN=C3N)[C@H](O)[C@@H]1OP(=O)([O-])[O-].[H]OO[H]
Status: preliminary, chemically balanced.

Enzymes curated in Swiss-Prot (7 proteins, 7 organisms):
- Bos taurus (Bovine): ACOX1, Peroxisomal acyl-coenzyme A oxidase 1 (Q3SZP5; physiological direction left-to-right; by similarity)
- Cavia porcellus (Guinea pig): ACOX1, Peroxisomal acyl-coenzyme A oxidase 1 (Q9Z1N0; physiological direction left-to-right; by similarity)
- Homo sapiens (Human): ACOX1, Peroxisomal acyl-coenzyme A oxidase 1 (Q15067; physiological direction left-to-right; curator inference; PMID:17458872, PMID:17603022)
- Mus musculus (Mouse): Acox1, Peroxisomal acyl-coenzyme A oxidase 1 (Q9R0H0; physiological direction left-to-right; by similarity)
- Phascolarctos cinereus (Koala): ACOX1, Peroxisomal acyl-coenzyme A oxidase 1 (Q8HYL8; physiological direction left-to-right; by similarity)
- Pongo abelii (Sumatran orangutan) (Pongo pygmaeus abelii): ACOX1, Peroxisomal acyl-coenzyme A oxidase 1 (Q5RC19; physiological direction left-to-right; by similarity)
- Rattus norvegicus (Rat): Acox1, Peroxisomal acyl-coenzyme A oxidase 1 (P07872; physiological direction left-to-right; by similarity)

Literature: PMID:35951481

These participants make up RHEA:84731: (5Z,8Z,11Z)-tetradecatrienoyl-CoA + O2 = (2E,5Z,8Z,11Z)-tetradecatetraenoyl-CoA + H2O2
Comment: Inferred from experimental evidence in parent RHEA:78851.
Specific form of: a long-chain 2,3-saturated fatty acyl-CoA + O2 = a long-chain (2E)-enoyl-CoA + H2O2 (RHEA:78851)
